Ctsb (MGI:MGI:88561)
Organism: Mus musculus
Type: Gene Ontology causal activity model

Annotated activities:
- Ctsb has cysteine-type peptidase activity [direct assay: PMID 28728022]
- Ctsb acts causally upstream of or within decidualization [genetic interaction: PMID 9310336]
Other statements:
- Ctsb (located in lysosome) [direct assay: PMID 9034150]
- Ctsb (located in mitochondrion (part of brain)) [high throughput direct assay: PMID 14651853]
- Ctsb (located in mitochondrion (part of heart)) [high throughput direct assay: PMID 14651853]
- Ctsb (located in mitochondrion (part of liver)) [high throughput direct assay: PMID 14651853]
- Ctsb (located in mitochondrion (part of metanephros)) [high throughput direct assay: PMID 14651853]